Causal activity model. Organism: Mus musculus.

1. cytokine activity, enabled by Tnfsf12 [PMID 41927716]
   input: Tnfrsf12a [PMID 41927716]
   occurs in: extracellular region [PMID 41927716]
   part of: non-canonical NF-kappaB signal transduction (part of positive regulation of myoblast fusion) [PMID 41927716]
   directly positively regulates (+) step 2 (Tnfrsf12a transmembrane signaling receptor activity) [PMID 41927716]

2. transmembrane signaling receptor activity, enabled by Tnfrsf12a [PMID 41927716]
   occurs in: plasma membrane (part of skeletal muscle myoblast) [GO_REF:0000024]
   part of: non-canonical NF-kappaB signal transduction (part of positive regulation of myoblast fusion) [PMID 41927716]
   indirectly positively regulates (+) step 6 (NF-kappaB complex DNA-binding transcription activator activity, RNA polymerase II-specific) [PMID 41927716]; step 3 (Relb DNA-binding transcription activator activity, RNA polymerase II-specific) [PMID 41927716]

3. DNA-binding transcription activator activity, RNA polymerase II-specific, enabled by Relb [PMID 41927716]
   input: Cxcl10 [PMID 41927716]
   occurs in: nucleus (part of skeletal muscle myoblast) [PMID 41927716]
   part of: non-canonical NF-kappaB signal transduction (part of positive regulation of myoblast fusion) [PMID 41927716]
   indirectly positively regulates (+) step 4 (Cxcl10 chemokine activity) [PMID 41927716]

4. chemokine activity, enabled by Cxcl10 [PMID 41927716]
   input: Cxcr3 [PMID 41927716]
   occurs in: extracellular region [PMID 41927716]
   part of: myoblast migration (part of positive regulation of myoblast fusion) [PMID 41927716]
   directly positively regulates (+) step 5 (Cxcr3 C-X-C chemokine receptor activity) [PMID 41927716]

5. C-X-C chemokine receptor activity, enabled by Cxcr3 [PMID 41927716]
   occurs in: plasma membrane (part of skeletal muscle myoblast) [GO_REF:0000024]
   part of: myoblast migration (part of positive regulation of myoblast fusion) [PMID 41927716]

6. DNA-binding transcription activator activity, RNA polymerase II-specific, enabled by NF-kappaB complex (made of Nfkb2, Relb) [PMID 41927716]
   input: Mymx [PMID 41927716]
   occurs in: nucleus (part of skeletal muscle myoblast) [PMID 41927716]
   part of: non-canonical NF-kappaB signal transduction (part of positive regulation of myoblast fusion) [PMID 41927716]
   indirectly positively regulates (+) step 7 (Mymx fusogenic activity) [PMID 41927716]

7. fusogenic activity, enabled by Mymx [PMID 41927716]
   occurs in: plasma membrane (part of skeletal muscle myoblast) [PMID 28386024]
   part of: myoblast fusion (part of skeletal muscle tissue regeneration) [PMID 41927716]

Gene products: Cxcl10, Cxcr3, Mymx, Nfkb2, Relb, Tnfrsf12a, Tnfsf12

Model: TWEAK-Fn14 NF-kB signaling in myoblast fusion (Mouse)
Curated with GO AI HUB. TWEAK/TNFSF12 acting through FN14 and non-canonical NF-kappaB (p52/RELB) to induce Myomixer and CXCL10, driving myoblast-to-myotube fusion in skeletal muscle; from PMID:41927716.